Reaction: H2O + D-Serine amide <-> NH3 + D-Serine (SABIO-RK)

Ochrobactrum anthropi: D-stereospecific aminopeptidase (EC 3.4.11.19), dap (Q9ZBA9). Source: Properties of a novel D-stereospecific aminopeptidase from Ochrobactrum anthropi (PMID 2760064).
  - H2O + D-Serine amide => NH3 + D-Serine; pH 8, 30 °C; Km(D-Serine amide) 0.027 M, concentration(D-Serine amide) 0 to 0.1 M, Vmax 0.0003667 katal g^-1